Pathway figure: Apoptotic pathways
Paper: Alternative splicing and cell survival: from tissue homeostasis to disease. Maria Paola Paronetto, et al. Cell Death Differ. 2016 Dec;23(12):1919-1929. PMC5136496, F1
Candidate Homo sapiens genes, from OCR of the figure and alias matching: BID, BAX, APAF1

Caption: The apoptotic pathways. Schematic representation of the the extrinsic (death receptor) pathway (left) and of the intrinsic (mitochondrial) pathway of apoptosis (right). Binding of ligands of the TNF family leads to oligomerization of death receptors and subsequent recruitment and activation of initiator caspases (caspase-8 and -10) via adaptor proteins. The initiator caspases target effector caspases for proteolytic cleavage and activation. In response to an apoptotic stimulus pro-apoptotic BCL-2 proteins lead to permeabilization of the outer mitochondrial membrane and release of cytochrome c, which then binds APAF-1. Next, a conformational change leads to recruitment of an initiator caspase (caspase-9) and formation of the apoptosome. Caspase-9 in turn activates effector caspases (for example, caspase-3). In both pathways the activated caspases cleave selected nuclear and cytoplasmic target proteins for the accomplishment of the apoptotic program
